D-alanine biosynthesis in Shewanella woodyi (strain ATCC 51908 / MS32)

Class: Amino-acid biosynthesis

Sub-pathway: D-alanine from L-alanine
Step 1 of 1: Alanine racemase, gene alr (Swoo_4206), UniProt B1KHY4, EC 5.1.1.1
  L-alanine = D-alanine [RHEA:20249]
  Cofactors: pyridoxal 5'-phosphate
  Function: Catalyzes the interconversion of L-alanine and D-alanine. May also act on other amino acids.
  Evidence for the pathway: by sequence model
